Curated chemical-gene interactions, Comparative Toxicogenomics Database
Organism: Cavia porcellus

Interactions in context:
- Chlorpheniramine inhibits the reaction [the compound binds to HRH1 protein] (PMID 7612054)
- Loratadine inhibits the reaction [the compound binds to HRH1 protein] (PMID 7612054)
- the compound binds to and results in decreased activity of HRH1 protein (PMID 7612054)
- the compound inhibits the reaction [Pyrilamine binds to HRH1 protein] (PMID 7612054)
- Pyrilamine inhibits the reaction [the compound binds to HRH1 protein] (PMID 7612054)
- Terfenadine inhibits the reaction [the compound binds to HRH1 protein] (PMID 7612054)

Compound: mizolastine (MeSH C076170)
